creatinine phosphate (cpd22820) in ModelSEED biochemistry

formula C4H6N3O4P, charge -2, mass 193.0; SMILES Cn1cc(O)n(P(=O)([O-])[O-])c1=N; InChIKey BZOSHCAFYJOBMA-UHFFFAOYSA-L

Synonyms: phosphoryl-creatinine

MetaCyc CPD-10788

Consumed in:
- H2O + creatinine phosphate => Phosphocreatine (rxn59576)
- H2O + creatinine phosphate => Phosphate + Creatinine (rxn60342)